glycine(in) = glycine(out)
Rhea reaction RHEA:70715

Left side:
- glycine [glycine zwitterion] (inside): CHEBI:57305; formula C2H5NO2, charge 0; SMILES [NH3+]CC(=O)[O-]
Right side:
- glycine [glycine zwitterion] (outside): CHEBI:57305; formula C2H5NO2, charge 0; SMILES [NH3+]CC(=O)[O-]
Reaction SMILES (left to right): [NH3+]CC(=O)[O-]>>[NH3+]CC(=O)[O-]
Status: approved, transport across a membrane, chemically balanced.
Cross-references: Reactome R-HSA-352191.4; Reactome R-HSA-376200.3; EcoCyc TRANS-RXN0-537; MetaCyc TRANS-RXN0-537

Enzymes curated in Swiss-Prot (41 proteins, 39 organisms):
- Homo sapiens (Human): SLC25A38, Mitochondrial glycine transporter (Q96DW6; experimental; PMID:27476175); SLCO5A1, Solute carrier organic anion transporter family member 5A1 (Q9H2Y9; experimental; PMID:42231149)
- Aspergillus clavatus (strain ATCC 1007 / CBS 513.65 / DSM 816 / NCTC 3887 / NRRL 1 / QM 1276 / 107): ACLA_051330, Mitochondrial glycine transporter (A1CIF6; by similarity)
- Aspergillus fischeri (strain ATCC 1020 / DSM 3700 / CBS 544.65 / FGSC A1164 / JCM 1740 / NRRL 181 / WB 181) (Neosartorya fischeri): NFIA_103940, Mitochondrial glycine transporter (A1CWA4; by similarity)
- Aspergillus fumigatus (strain ATCC MYA-4609 / CBS 101355 / FGSC A1100 / Af293) (Neosartorya fumigata): AFUA_4G12340, Mitochondrial glycine transporter (Q4WQC5; by similarity)
- Aspergillus fumigatus (strain CBS 144.89 / FGSC A1163 / CEA10) (Neosartorya fumigata): AFUB_069300, Mitochondrial glycine transporter (B0Y4J4; by similarity)
- Aspergillus nidulans (strain FGSC A4 / ATCC 38163 / CBS 112.46 / NRRL 194 / M139) (Emericella nidulans): AN3663, Mitochondrial glycine transporter (Q5B717; by similarity)
- Aspergillus niger (strain ATCC MYA-4892 / CBS 513.88 / FGSC A1513): An01g07650, Mitochondrial glycine transporter (A2Q9F0; by similarity)
- Aspergillus oryzae (strain ATCC 42149 / RIB 40) (Yellow koji mold): AO090009000436, Mitochondrial glycine transporter (Q2UU67; by similarity)
- Aspergillus terreus (strain NIH 2624 / FGSC A1156): ATEG_03118, Mitochondrial glycine transporter (Q0CT66; by similarity)
- Bos taurus (Bovine): SLC25A38, Mitochondrial glycine transporter (Q5EAC0; by similarity)
- Botrytis cinerea (strain B05.10) (Noble rot fungus) (Botryotinia fuckeliana): BC1G_09631, Mitochondrial glycine transporter (A6S8E0; by similarity)
- Candida albicans (strain SC5314 / ATCC MYA-2876) (Yeast): CAALFM_CR04920WA, Mitochondrial glycine transporter (Q59KC4; by similarity)
- Candida glabrata (strain ATCC 2001 / BCRC 20586 / JCM 3761 / NBRC 0622 / NRRL Y-65 / CBS 138) (Yeast) (Nakaseomyces glabratus): CAGL0H10538g, Mitochondrial glycine transporter (Q6FR88; by similarity)
- Chaetomium globosum (strain ATCC 6205 / CBS 148.51 / DSM 1962 / NBRC 6347 / NRRL 1970) (Soil fungus): CHGG_05907, Mitochondrial glycine transporter (Q2H608; by similarity)
- Coccidioides immitis (strain RS) (Valley fever fungus): CIMG_07070, Mitochondrial glycine transporter (Q1DRJ3; by similarity)
- Danio rerio (Zebrafish) (Brachydanio rerio): slc25a38b, Mitochondrial glycine transporter B (P0CAT2; by similarity); slc25a38a, Mitochondrial glycine transporter A (Q08CI8; by similarity)
- Debaryomyces hansenii (strain ATCC 36239 / CBS 767 / BCRC 21394 / JCM 1990 / NBRC 0083 / IGC 2968) (Yeast) (Torulaspora hansenii): DEHA2G22418g, Mitochondrial glycine transporter (Q6BH02; by similarity)
- Eremothecium gossypii (strain ATCC 10895 / CBS 109.51 / FGSC 9923 / NRRL Y-1056) (Yeast) (Ashbya gossypii): AGR383W, Mitochondrial glycine transporter (Q74Z23; by similarity)
- Histoplasma mississippiense (Darling's disease fungus): HCAG_06120, Mitochondrial glycine transporter (A6RAY2; by similarity)
- Kluyveromyces lactis (strain ATCC 8585 / CBS 2359 / DSM 70799 / NBRC 1267 / NRRL Y-1140 / WM37) (Yeast) (Candida sphaerica): KLLA0E08911g, Mitochondrial glycine transporter (Q6CNY8; by similarity)
- Laccaria bicolor (strain S238N-H82 / ATCC MYA-4686) (Bicoloured deceiver) (Laccaria laccata var. bicolor): LACBIDRAFT_191230, Mitochondrial glycine transporter (B0DK57; by similarity)
- Meyerozyma guilliermondii (strain ATCC 6260 / CBS 566 / DSM 6381 / JCM 1539 / NBRC 10279 / NRRL Y-324) (Yeast) (Candida guilliermondii): PGUG_00074, Mitochondrial glycine transporter (A5D9W9; by similarity)
- Mus musculus (Mouse): Slc25a38, Mitochondrial glycine transporter (Q91XD8; by similarity)
- Mycosarcoma maydis (Corn smut fungus) (Ustilago maydis): UMAG_10880, Mitochondrial glycine transporter (Q4PDL5; by similarity)
- Neurospora crassa (strain ATCC 24698 / 74-OR23-1A / CBS 708.71 / DSM 1257 / FGSC 987): mic-13, Mitochondrial glycine transporter (Q96U08; by similarity)
- Ovis aries (Sheep): SLC25A38, Mitochondrial glycine transporter (B2MVX9; by similarity)
- Pyrenophora tritici-repentis (strain Pt-1C-BFP) (Wheat tan spot fungus) (Drechslera tritici-repentis): PTRG_00728, Mitochondrial glycine transporter (B2VSU4; by similarity)
- Pyricularia oryzae (strain 70-15 / ATCC MYA-4617 / FGSC 8958) (Rice blast fungus) (Magnaporthe oryzae): MGG_05623, Mitochondrial glycine transporter (A4RPU0; by similarity)
- Rattus norvegicus (Rat): Slc25a38, Mitochondrial glycine transporter (Q499U1; by similarity)
- Saccharomyces cerevisiae (strain ATCC 204508 / S288c) (Baker's yeast): HEM25, Mitochondrial glycine transporter (Q07534; by similarity)
- Saccharomyces cerevisiae (strain RM11-1a) (Baker's yeast): SCRG_00613, Mitochondrial glycine transporter (B3LH09; by similarity)
- Saccharomyces cerevisiae (strain YJM789) (Baker's yeast): SCY_0799, Mitochondrial glycine transporter (A6ZXL1; by similarity)
- Scheffersomyces stipitis (strain ATCC 58785 / CBS 6054 / NBRC 10063 / NRRL Y-11545) (Yeast) (Pichia stipitis): PICST_91291, Mitochondrial glycine transporter (A3M019; by similarity)
- Schizosaccharomyces pombe (strain 972 / ATCC 24843) (Fission yeast): SPAC823.10c, Mitochondrial glycine transporter (Q9P6N6; by similarity)
- Sclerotinia sclerotiorum (strain ATCC 18683 / 1980 / Ss-1) (White mold) (Whetzelinia sclerotiorum): SS1G_14414, Mitochondrial glycine transporter (A7F9Y3; by similarity)
- Vanderwaltozyma polyspora (strain ATCC 22028 / DSM 70294 / BCRC 21397 / CBS 2163 / NBRC 10782 / NRRL Y-8283 / UCD 57-17) (Kluyveromyces polysporus): Kpol_1043p32, Mitochondrial glycine transporter (A7TIQ0; by similarity)
- Xenopus laevis (African clawed frog): slc25a38, Mitochondrial glycine transporter (Q6DE75; by similarity)
- Xenopus tropicalis (Western clawed frog) (Silurana tropicalis): slc25a38, Mitochondrial glycine transporter (Q6DJ08; by similarity)
- Yarrowia lipolytica (strain CLIB 122 / E 150) (Yeast) (Candida lipolytica): YALI0E09284g, Mitochondrial glycine transporter (Q6C6I3; by similarity)

Literature: PMID:10863037
